Pathway figure: Birth-and-Death Evolution of the Fatty Acyl-CoA Reductase (FAR) Gene Family and Diversification of Cuticular Hydrocarbon Synthesis in Drosophila
Paper: Birth-and-Death Evolution of the Fatty Acyl-CoA Reductase (FAR) Gene Family and Diversification of Cuticular Hydrocarbon Synthesis in Drosophila. Cédric Finet, et al. Genome Biol Evol. 2019 Jun;11(6):1541-1551. PMC6546124, F1

Caption: —Fatty acid biosynthesis pathway in Drosophila. This stepwise process takes place in many different cell types and is catalyzed by several classes of cell-type-specific enzymes that generate the diversity of fatty acids found in the organism. Some of these fatty acids are reduced to alcohols by specific reductases. In oenocytes, an additional step consists of the conversion of some of the very long chained (VLC) alcohols to hydrocarbons by a single cytochrome P450, CYP4G1, which exists in all insect genomes sequenced to date.
